Fatty acid biosynthesis in Shigella dysenteriae serotype 1 (strain Sd197)

Class: Lipid metabolism

Member: Acyl carrier protein, gene acpP (SDY_2056), UniProt Q32EV4
  Location: Cytoplasm
  Function: Carrier of the growing fatty acid chain in fatty acid biosynthesis.
  Evidence for the pathway: by sequence model
Member: 3-hydroxydecanoyl-[acyl-carrier-protein] dehydratase, gene fabA (SDY_0927), UniProt Q32HV2, EC 4.2.1.59, 5.3.3.14
  a (3R)-hydroxyacyl-[ACP] = a (2E)-enoyl-[ACP] + H2O [RHEA:13097]
  (3R)-hydroxydecanoyl-[ACP] = (2E)-decenoyl-[ACP] + H2O [RHEA:41860]
  (2E)-decenoyl-[ACP] = (3Z)-decenoyl-[ACP] [RHEA:23568]
  Location: Cytoplasm
  Function: Necessary for the introduction of cis unsaturation into fatty acids. Catalyzes the dehydration of (3R)-3-hydroxydecanoyl-ACP to E-(2)-decenoyl-ACP and then its isomerization to Z-(3)-decenoyl-ACP. Can catalyze the dehydratase reaction for beta-hydroxyacyl-ACPs with saturated chain lengths up to 16:0, being most active on intermediate chain length.
  Evidence for the pathway: by sequence model
Member: Beta-ketoacyl-[acyl-carrier-protein] synthase III, gene fabH (SDY_2059), UniProt Q32EV1, EC 2.3.1.180
  malonyl-[ACP] + acetyl-CoA + H(+) = 3-oxobutanoyl-[ACP] + CO2 + CoA [RHEA:12080]
  Location: Cytoplasm
  Function: Catalyzes the condensation reaction of fatty acid synthesis by the addition to an acyl acceptor of two carbons from malonyl-ACP. Catalyzes the first condensation reaction which initiates fatty acid synthesis and may therefore play a role in governing the total rate of fatty acid production. Possesses both acetoacetyl-ACP synthase and acetyl transacylase activities. Its substrate specificity determines the biosynthesis of branched-chain and/or straight-chain of fatty acids.
  Evidence for the pathway: by sequence model
